Pathway figure: Acupuncture for Primary Dysmenorrhea: A Potential Mechanism from an Anti-Inflammatory Perspective
Paper: Acupuncture for Primary Dysmenorrhea: A Potential Mechanism from an Anti-Inflammatory Perspective. Wen-Yan Yu, et al. Evid Based Complement Alternat Med. 2021;2021:1907009. PMC8664518, F1
Candidate Homo sapiens genes, from OCR of the figure and alias matching: PGF, IL19, NLRP3, EOS

Caption: Possible anti-inflammatory effects of acupuncture-related therapies contributing to analgesia in menstrual pain. Progesterone withdrawal leads to the increased production of prostaglandins (PGs), leukotrienes (LTs), cytokines, chemokines, and matrix metalloproteinases (MMPs). These inflammatory factors promote the recruitment and activation of leukocytes, further increasing the inflammation and uterine hypoxia and ischemia, ultimately aggravating menstrual pain, which are considered as a vicious cycle. Acupuncture could reduce the release of PGs and downstream inflammatory cytokines by regulating nuclear factor-κB (NF-κB) signaling pathway, further relieving the inflammatory environment of uterus and uterine ischemia and hypoxia to alleviate menstrual pain. We suggest that further complexity is added to acupuncture-induced analgesia via interactions between chemokines and leukocytes. Symbols “↑” represent rising trend during menstrual pain. Symbols “—” represent inhibition of acupuncture. Abbreviations are listed at the end of the article.
